MNXR202455: reaction in the MetaNetX namespace

Reaction: L-aspartate (MNXM1364497) + ATP (MNXM3) + L-methionine (MNXM738804) = L-aspartyl-L-methionine (MNXM1365627) + H(+) (MNXM1) + ADP (MNXM40333) + phosphate (MNXM9)
Mass and charge balanced.

The same reaction in each source database:
- Rhea 76447: L-aspartate + L-methionine + ATP = L-aspartyl-L-methionine + ADP + phosphate + H(+)
